Relations of Homo sapiens NUMA1 in Comparative Toxicogenomics Database, through Pathway Commons
Pathway Commons computed the links between genes from records about chemicals. Many just mean that two genes share a chemical or a treatment in the cited papers.

NUMA1 has its expression controlled by ESR2 [PMID 20884965]; FGF2 [PMID 37664457]; NOG [PMID 27188386]; PIK3CA [PMID 20453058]; TP53 [PMID 19363521].
NUMA1 has its state changed by OGA.
NUMA1 is affected by (+)-catechin [PMID 24763279]; 1-chloro-2,4-dinitrobenzene; 17beta-estradiol [PMID 19484750, 31614463]; 2-methylcholine [PMID 21179406]; 4,4'-sulfonyldiphenol [PMID 34186270]; 5-aza-2'-deoxycytidine [PMID 19363521]; Arsenic Trioxide [PMID 25419056]; CGP 52608 [PMID 28238834]; Copper [PMID 20931265]; Cuprizon [PMID 34122009]; FR900359 [PMID 37730182]; Vitamin E [PMID 19244175]; aflatoxin B1 [PMID 30157460]; benzatropine [PMID 34122009]; benzo[a]pyrene [PMID 27901495]; bisphenol A [PMID 31601247, 31675489, 37567409]; bisphenol F [PMID 34186270]; butanal [PMID 26079696]; caffeine [PMID 35688186]; calcitriol [PMID 12798352]; clozapine [PMID 34122009]; colforsin daropate hydrochloride [PMID 16751804]; coumarin [PMID 35688186]; crocidolite asbestos [PMID 29553831]; decabromodiphenyl ether [PMID 31675489].
NUMA1 is affected by dicrotophos [PMID 28302478]; dorsomorphin [PMID 27188386]; enzyme inhibitor [PMID 23301498]; formaldehyde [PMID 27905399]; genistein [PMID 20884965]; ivermectin [PMID 32959892]; nickel atom [PMID 24768652, 25583101]; oxaliplatin [PMID 17762391]; paracetamol [PMID 21420995, 22230336, 33387578]; perfluorooctanoic acid [PMID 26879310]; progesterone [PMID 18497975]; ribonucleotide; rigosertib [PMID 24748653]; thiosemicarbazone [PMID 20931265]; trichostatin A [PMID 24935251]; urethane [PMID 28818685]; valproic acid [PMID 23179753, 24383497, 25979313, 26272509, 27188386, 28001369 and 1 more]; vorinostat [PMID 27188386].
NUMA1 is in a complex with KIF18A; KIFC1; RORA; TNKS.